Caption: Selection impacts within the glycoalkaloid biosynthetic pathway. Plant mevalonate pathway [modified from figure 1 in Ginzberg et al. () with permission from Springer] with branches into terpenoid, lanosterol, steroidal glycoalkaloid (SGA-specific pathway shaded in red), brassinosteroid, and phytosterol biosynthesis. Red arrows show pathways directly regulated by SQS and GAME9. Blue arrows show pathways controlled indirectly via GAME9 regulation of enzymes guiding substrates into the SGA-specific pathway.
Paper: Genome diversity of tuber-bearing Solanum uncovers complex evolutionary history and targets of domestication in the cultivated potato. Michael A. Hardigan, et al. Proc Natl Acad Sci U S A. 2017 Nov 14;114(46):E9999-E10008. PMC5699086, F6
Pathway figure: Selection impacts within the glycoalkaloid biosynthetic pathway
